MNXR135711: 3-oxoacyl-[acyl-carrier-protein] synthase (n-C12:1)

Reaction: CO2 + 3-oxo-cis-dodec-5-enoyl-[acyl-carrier protein] + ACP = 3-Decanoyl-[acyl-carrier protein] + Malonyl-acyl-carrierprotein-
Not balanced or not checked.
Compounds:
- CO2 (MNXM13; chebi:16526), CO2, charge 0, SMILES O=C=O
- 3-oxo-cis-dodec-5-enoyl-[acyl-carrier protein] (MNXM6837; biggM:3ocddec5eACP), C23H39N2O9PS*, charge -1, SMILES [*]OP(=O)([O-])OCC(C)(C)C(O)C(=O)NCCC(=O)NCCSC(=O)CC(=O)CC=CCCCCCC
- ACP (MNXM740696; seedM:cpd11493)
- 3-Decanoyl-[acyl-carrier protein] (MNXM5086; chebi:1480), C10H17OS*, charge 0, SMILES [*]SC(=O)C/C=C\CCCCCC
- Malonyl-acyl-carrierprotein- (MNXM731940; seedM:cpd11492)
EC numbers: 2.3.1.41 (beta-ketoacyl-[acyl-carrier-protein] synthase I)

The same reaction in each source database:
- ModelSEED rxn07997 (3-oxoacyl-[acyl-carrier-protein] synthase (n-C12:1); 3OAS121): Malonyl-acyl-carrierprotein- + cis-dec-3-enoyl-[acyl-carrier protein] = CO2 + ACP + 3-oxo-cis-dodec-5-enoyl-[acyl-carrier protein]
